OptFlux repository model iTZ479: Glycogene synthesis
Organism: Thermotoga maritima MSB8
2 reactions and 3 genes.

1. glucose-1-phosphate adenylyltransferase (GLGC), EC 2.7.7.27
   ATP + D-Glucose 1-phosphate + H+ -> ADPglucose + Diphosphate  (cytoplasm)
   Genes: TM_0240 or TM_0239

2. glycogen synthase (ADPGlc) (GLCS1), EC 2.4.1.21
   ADPglucose -> ADP + Glycogen + H+  (cytoplasm)
   Genes: TM_0895

Genes: TM_0895, TM_0240, TM_0239